Relations of Homo sapiens RNVU1-20 in Comparative Toxicogenomics Database, through Pathway Commons

RNVU1-20 is affected by dieldrin [PMID 31068361].